Compound: 7-Ethoxyresorufin
KEGG compound C13630
Also called: 7-Ethoxyphenoxazone

[Properties]
  Formula: C14H11NO3
  Exact mass: 241.0739
  Mol weight: 241.242

[Cross-references]
  CAS: 5725-91-7
  PubChem: 7846927
  ChEBI: 34480
  ChEMBL: CHEMBL1080002
  NIKKAJI: J246.012B
